MNXR131564: CoA-disulfide reductase

Reaction: 4,4'-Diphosphopantethine + NADPH = 2 (R)-4'-phosphopantetheine + NADP(+)
Not balanced or not checked.
Compounds:
- 4,4'-Diphosphopantethine (MNXM166286; sabiorkM:28102)
- NADPH (MNXM738702; chebi:57783), C21H26N7O17P3, charge -4, SMILES NC(=O)C1=CN([C@@H]2O[C@H](COP(=O)([O-])OP(=O)([O-])OC[C@H]3O[C@@H](N4C=NC5=C4N=CN=C5N)[C@H](OP(=O)([O-])[O-])[C@@H]3O)[C@@H](O)[C@H]2O)C=CC1
- (R)-4'-phosphopantetheine (MNXM373; chebi:61723), C11H21N2O7PS, charge -2, SMILES CC(C)(COP(=O)([O-])[O-])[C@@H](O)C(=O)NCCC(=O)NCCS
- NADP(+) (MNXM5; chebi:58349), C21H25N7O17P3, charge -3, SMILES NC(=O)C1=CC=C[N+]([C@@H]2O[C@H](COP(=O)([O-])OP(=O)([O-])OC[C@H]3O[C@@H](N4C=NC5=C4N=CN=C5N)[C@H](OP(=O)([O-])[O-])[C@@H]3O)[C@@H](O)[C@H]2O)=C1
EC numbers: 1.8.1.14 (CoA-disulfide reductase)

The same reaction in each source database:
- SABIO-RK 12885: H+ + NADPH + 4,4'-Diphosphopantethine = NADP+ + 2 4'-Phosphopantetheine
